EC 2.5.1.54, 3-deoxy-7-phosphoheptulonate synthase (SABIO-RK enzyme)
Other names: phosphoenolpyruvate:D-erythrose-4-phosphate C-(1-carboxyvinyl)transferase (phosphate-hydrolysing, 2-carboxy-2-oxoethyl-forming); 2-dehydro-3-deoxy-phosphoheptonate aldolase; 2-keto-3-deoxy-D-arabino-heptonic acid 7-phosphate synthetase; 3-deoxy-D-arabino-2-heptulosonic acid 7-phosphate synthetase; 3-deoxy-D-arabino-heptolosonate-7-phosphate synthetase; 3-deoxy-D-arabino-heptulosonate 7-phosphate synthetase; 7-phospho-2-keto-3-deoxy-D-arabino-heptonate D-erythrose-4-phosphate lyase (pyruvate-phosphorylating); 7-phospho-2-dehydro-3-deoxy-D-arabino-heptonate D-erythrose-4-phosphate lyase (pyruvate-phosphorylating); D-erythrose-4-phosphate-lyase; D-erythrose-4-phosphate-lyase (pyruvate-phosphorylating); DAH7-P synthase; DAHP synthase; DS-Co; DS-Mn; KDPH synthase; KDPH synthetase; deoxy-D-arabino-heptulosonate-7-phosphate synthetase; phospho-2-dehydro-3-deoxyheptonate aldolase; phospho-2-keto-3-deoxyheptanoate aldolase; phospho-2-keto-3-deoxyheptonate aldolase; phospho-2-keto-3-deoxyheptonic aldolase; phospho-2-oxo-3-deoxyheptonate aldolase
Class: Transferases > Transferring alkyl or aryl groups, other than methyl groups > Transferring alkyl or aryl groups, other than methyl groups

Reactions measured:
- Phosphoenolpyruvate + H2O + D-Erythrose 4-phosphate <-> Phosphate + 2-Dehydro-3-deoxy-D-arabino-heptonate 7-phosphate
- Phosphate + 3-Deoxy-D-manno-octulosonate 8-phosphate <-> Phosphoenolpyruvate + H2O + D-Arabinose 5-phosphate
- Phosphoenolpyruvate + H2O + 2-Deoxy-D-ribose 5-phosphate <-> Phosphate + 3,5-Dideoxy-D-manno-octulosonate 8-phosphate
- Phosphoenolpyruvate + H2O + D-Ribose 5-phosphate <-> Phosphate + 3-Deoxy-D-altro-octulosonate 8-phosphate
- Phosphoenolpyruvate + H2O + 2-Deoxy-D-erythrose 4-phosphate <-> Phosphate + 2-Dehydro-3,5-dideoxy-D-arabino-heptonate 7-phosphate